a 5'-end N-acetyl-alpha-D-glucosamine-diphospho-uridyl-ribonucleoside in mRNA + H2O = a 5'-end phospho-ribonucleoside in mRNA + UDP-N-acetyl-alpha-D-glucosamine + H(+)
Rhea reaction RHEA:82603

Left side:
- a 5'-end N-acetyl-alpha-D-glucosamine-diphospho-uridyl-ribonucleoside in mRNA: GENERIC:19932; reactive part a 5'-end N-acetyl-alpha-D-glucosamine-diphospho-uridyl-ribonucleoside residue (CHEBI:232345)
- H2O [water]: CHEBI:15377; formula H2O, charge 0; SMILES O
Right side:
- a 5'-end phospho-ribonucleoside in mRNA: GENERIC:15692; reactive part 5'-end ribonucleotide residue (CHEBI:138282)
- UDP-N-acetyl-alpha-D-glucosamine [UDP-N-acetyl-α-D-glucosamine(2−)]: CHEBI:57705; formula C17H25N3O17P2, charge -2; SMILES CC(=O)N[C@H]1[C@@H](OP(=O)([O-])OP(=O)([O-])OC[C@H]2O[C@@H](n3ccc(=O)[nH]c3=O)[C@H](O)[C@@H]2O)O[C@H](CO)[C@@H](O)[C@@H]1O
- H(+) [hydron]: CHEBI:15378; formula H, charge 1; SMILES [H+]
Reaction SMILES (left to right): *O[C@H]1[C@@H](O)[C@H](*)O[C@@H]1COP(=O)([O-])O[C@H]1[C@@H](O)[C@H](N2C=CC(=O)NC2=O)O[C@@H]1COP(=O)([O-])OP(=O)([O-])O[C@H]1O[C@H](CO)[C@@H](O)[C@H](O)[C@H]1NC(C)=O.[H]O[H]>>*O[C@H]1[C@@H](O)[C@H](*)O[C@@H]1COP(=O)([O-])[O-].CC(=O)N[C@H]1[C@@H](OP(=O)([O-])OP(=O)([O-])OC[C@H]2O[C@@H](N3C=CC(=O)NC3=O)[C@H](O)[C@@H]2O)O[C@H](CO)[C@@H](O)[C@@H]1O.[H+]
Status: approved, chemically balanced.

Enzymes curated in Swiss-Prot (4 proteins, 4 organisms):
- Homo sapiens (Human): NUDT5, ADP-sugar pyrophosphatase (Q9UKK9; physiological direction left-to-right; experimental; PMID:38716860)
- Mus musculus (Mouse): Nudt5, ADP-sugar pyrophosphatase (Q9JKX6; physiological direction left-to-right; by similarity)
- Pongo abelii (Sumatran orangutan) (Pongo pygmaeus abelii): NUDT5, ADP-sugar pyrophosphatase (Q5RCY2; physiological direction left-to-right; by similarity)
- Rattus norvegicus (Rat): Nudt5, ADP-sugar pyrophosphatase (Q6AY63; physiological direction left-to-right; by similarity)

Literature: PMID:38716860
